# References for The Ca2+ Release-activated Ca2+ (CRAC) Channel (CRAC-C) Family (TC 1.A.52)

and Trebak M. (2012). STIM/Orai signalling complexes in vascular smooth muscle. J Physiol. 590(Pt 17):4201-8.
Alansary, D., B. Schmidt, K. Dörr, I. Bogeski, H. Rieger, A. Kless, and B.A. Niemeyer. (2016). Thiol dependent intramolecular locking of Orai1 channels. Sci Rep 6: 33347.
Alavizargar, A., C. Berti, M.R. Ejtehadi, and S. Furini. (2018). Molecular Dynamics Simulations of Orai Reveal How the Third Transmembrane Segment Contributes to Hydration and Ca Selectivity in Calcium Release-Activated Calcium Channels. J Phys Chem B 122: 4407-4417.
Ali, S., T. Xu, and X. Xu. (2017). CRAC channel gating and its modulation by STIM1 and 2-aminoethoxydiphenyl borate. J. Physiol. 595: 3085-3095.
Amcheslavsky, A., O. Safrina, and M.D. Cahalan. (2014). State-dependent block of Orai3 TM1 and TM3 cysteine mutants: Insights into 2-APB activation. J Gen Physiol 143: 621-631.
Augustynek, B., G. Gyimesi, J. Dernič, M. Sallinger, G. Albano, G.J. Klesse, P. Kandasamy, H. Grabmayr, I. Frischauf, D.G. Fuster, C. Peinelt, M.A. Hediger, and R. Bhardwaj. (2022). Discovery of novel gating checkpoints in the Orai1 calcium channel by systematic analysis of constitutively active mutants of its paralogs and orthologs. Cell Calcium 105: 102616.
Baba, Y., K. Hayashi, Y. Fujii, A. Mizushima, H. Watarai, M. Wakamori, T. Numaga, Y. Mori, M. Iino, M. Hikida, and T. Kurosaki. (2006). Coupling of STIM1 to store-operated Ca2+ entry through its constitutive and inducible movement in the endoplasmic reticulum. Proc. Natl. Acad. Sci. U.S.A. 103(45):16704-16709.
Bacsa, B., V. Hopl, and I. Derler. (2024). Synthetic Biology Meets Ca Release-Activated Ca Channel-Dependent Immunomodulation. Cells 13:.
Baraniak, J.H., Jr, Y. Zhou, R.M. Nwokonko, and D.L. Gill. (2020). The Intricate Coupling Between STIM Proteins and Orai Channels. Curr Opin Physiol 17: 106-114.
Baraniak, J.H., Jr, Y. Zhou, R.M. Nwokonko, M.R. Jennette, S.A. Kazzaz, J.M. Stenson, A.L. Whitsell, Y. Wang, M. Trebak, and D.L. Gill. (2021). Orai channel C-terminal peptides are key modulators of STIM-Orai coupling and calcium signal generation. Cell Rep 35: 109322.
Ben-Kasus Nissim, T., X. Zhang, A. Elazar, S. Roy, J.A. Stolwijk, Y. Zhou, R.K. Motiani, M. Gueguinou, N. Hempel, M. Hershfinkel, D.L. Gill, M. Trebak, and I. Sekler. (2017). Mitochondria control store-operated Ca2+ entry through Na+ and redox signals. EMBO. J. [Epub: Ahead of Print]
Bergsmann, J., I. Derler, M. Muik, I. Frischauf, M. Fahrner, P. Pollheimer, C. Schwarzinger, H.J. Gruber, K. Groschner, and C. Romanin. (2011). Molecular determinants within N terminus of Orai3 protein that control channel activation and gating. J. Biol. Chem. 286: 31565-31575.
Bird, G.S., S.Y. Hwang, J.T. Smyth, M. Fukushima, R.R. Boyles, and J.W. Putney, Jr. (2009). STIM1 is a calcium sensor specialized for digital signaling. Curr. Biol. 19: 1724-1729.
Bolotina, V.M. (2008). Orai, STIM1 and iPLA2beta: a view from a different perspective. J. Physiol. 586: 3035-3042.
Bonhenry, D., R. Schober, T. Schmidt, L. Waldherr, R.H. Ettrich, and R. Schindl. (2019). Mechanistic insights into the Orai channel by molecular dynamics simulations. Semin Cell Dev Biol. [Epub: Ahead of Print]
Bulla, M., G. Gyimesi, J.H. Kim, R. Bhardwaj, M.A. Hediger, M. Frieden, and N. Demaurex. (2018). ORAI1 channel gating and selectivity is differentially altered by natural mutations in the first or third transmembrane domain. J. Physiol. [Epub: Ahead of Print]
Butorac, C., M. Muik, I. Derler, M. Stadlbauer, V. Lunz, A. Krizova, S. Lindinger, R. Schober, I. Frischauf, R. Bhardwaj, M.A. Hediger, K. Groschner, and C. Romanin. (2019). A novel STIM1-Orai1 gating interface essential for CRAC channel activation. Cell Calcium 79: 57-67. [Epub: Ahead of Print]
Cahalan, M.D. (2009). STIMulating store-operated Ca2+ entry. Nat. Cell Biol. 11: 669-677.
Carrell, E.M., A.R. Coppola, H.J. McBride, and R.T. Dirksen. (2016). Orai1 enhances muscle endurance by promoting fatigue-resistant type I fiber content but not through acute store-operated Ca2+ entry. FASEB J. 30: 4109-4119.
Cheng, K.T., X. Liu, H.L. Ong, and I.S. Ambudkar. (2008). Functional requirement for Orai1 in store-operated TRPC1-STIM1 channels. J. Biol. Chem. 283: 12935-12940.
Clapham, D.E. (2009). A STIMulus Package puts orai calcium channels to work. Cell 136: 814-816.
DeHaven, W.I., J.T. Smyth, R.R. Boyles, G.S. Bird, and J.W. Putney, Jr. (2008). Complex actions of 2-aminoethyldiphenyl borate on store-operated calcium entry. J. Biol. Chem. 283: 19265-19273.
Demuro, A., A. Penna, O. Safrina, A.V. Yeromin, A. Amcheslavsky, M.D. Cahalan, and I. Parker. (2011). Subunit stoichiometry of human Orai1 and Orai3 channels in closed and open states. Proc. Natl. Acad. Sci. USA 108: 17832-17837.
Derler I., Plenk P., Fahrner M., Muik M., Jardin I., Schindl R., Gruber HJ., Groschner K. and Romanin C. (2013). The extended transmembrane Orai1 N-terminal (ETON) region combines binding interface and gate for Orai1 activation by STIM1. J Biol Chem. 288(40):29025-34.
Desai, P.N., X. Zhang, S. Wu, A. Janoshazi, S. Bolimuntha, J.W. Putney, and M. Trebak. (2015). Multiple types of calcium channels arising from alternative translation initiation of the Orai1 message. Sci Signal 8: ra74.
Fahrner, M., S.K. Pandey, M. Muik, L. Traxler, C. Butorac, M. Stadlbauer, V. Zayats, A. Krizova, P. Plenk, I. Frischauf, R. Schindl, H.J. Gruber, P. Hinterdorfer, R. Ettrich, C. Romanin, and I. Derler. (2017). Communication between N-terminus and Loop2 tunes Orai activation. J. Biol. Chem. [Epub: Ahead of Print]
Feldman, C.H., C.A. Grotegut, and P.B. Rosenberg. (2017). The role of STIM1 and SOCE in smooth muscle contractility. Cell Calcium 63: 60-65.
Feske, S., Y. Gwack, M. Prakriya, S. Srikanth, S.H. Puppel, B. Tanasa, P.G. Hogan, R.S. Lewis, M. Daly, and A. Rao. (2006). A mutation in Orai1 causes immune deficiency by abrogating CRAC channel function. Nature 441: 179-185.
Frischauf, I., M. Litviňuková, R. Schober, V. Zayats, B. Svobodová, D. Bonhenry, V. Lunz, S. Cappello, L. Tociu, D. Reha, A. Stallinger, A. Hochreiter, T. Pammer, C. Butorac, M. Muik, K. Groschner, I. Bogeski, R.H. Ettrich, C. Romanin, and R. Schindl. (2017). Transmembrane helix connectivity in Orai1 controls two gates for calcium-dependent transcription. Sci Signal 10:.
Fröhlich, M., J. Söllner, and I. Derler. (2024). Insights into the dynamics of the Ca2+ release-activated Ca2+ channel pore-forming complex Orai1. Biochem Soc Trans 52: 747-760.
Garcia-Alvarez, G., B. Lu, K.A. Yap, L.C. Wong, J.V. Thevathasan, L. Lim, F. Ji, K.W. Tan, J.J. Mancuso, W. Tang, S.Y. Poon, G.J. Augustine, and M. Fivaz. (2015). STIM2 regulates PKA-dependent phosphorylation and trafficking of AMPARs. Mol. Biol. Cell 26: 1141-1159.
Grabmayr, H., C. Romanin, and M. Fahrner. (2020). STIM Proteins: An Ever-Expanding Family. Int J Mol Sci 22:.
Grieve, A.G., Y.C. Yeh, Y.F. Chang, H.Y. Huang, L. Zarcone, J. Breuning, N. Johnson, K. Stříšovský, M.H. Brown, A.B. Parekh, and M. Freeman. (2021). Conformational surveillance of Orai1 by a rhomboid intramembrane protease prevents inappropriate CRAC channel activation. Mol. Cell 81: 4784-4798.e7.
Gross, S., L. Womer, D.J. Kappes, and J. Soboloff. (2023). Multifaceted control of T cell differentiation by STIM1. Trends. Biochem. Sci. 48: 1083-1097.
Gross, S.A., U. Wissenbach, S.E. Philipp, M. Freichel, A. Cavalié, and V. Flockerzi. (2007). Murine ORAI2 splice variants form functional Ca2+ release-activated Ca2+ (CRAC) channels. J. Biol. Chem. 282: 19375-19384.
Hodeify, R., M. Dib, E. Alcantara-Adap, R. Courjaret, N. Nader, C.Z. Reyes, A.S. Hammad, S. Hubrack, F. Yu, and K. Machaca. (2021). The carboxy terminal coiled-coil modulates Orai1 internalization during meiosis. Sci Rep 11: 2290.
Hogan, P.G., and A. Rao. (2007). Dissecting ICRAC, a store-operated calcium current. Trends Biochem. Sci. 32: 235-245.
Hopl, V., A. Tiffner, A. Wutscher, M. Sallinger, H. Grabmayr, M. Prantl, M. Fröhlich, J. Söllner, S. Weiß, H. Najjar, Y. Nazarenko, S. Harant, N. Kriško, M. Fahrner, C. Humer, C. Höglinger, H. Krobath, D. Bonhenry, and I. Derler. (2024). Water in peripheral TM-interfaces of Orai1-channels triggers pore opening. Commun Biol 7: 1522.
Hou, X., L. Pedi, M.M. Diver, and S.B. Long. (2012). Crystal structure of the calcium release-activated calcium channel Orai. Science 338: 1308-1313.
How, J., A. Zhang, M. Phillips, A. Reynaud, S.Y. Lu, L.X. Pan, H.T. Ho, Y.H. Yau, A. Guskov, K. Pervushin, S.G. Shochat, and S. Eshaghi. (2013). Comprehensive Analysis and Identification of the Human STIM1 Domains for Structural and Functional Studies. PLoS One 8: e53979.
Hull, J.J., J.M. Lee, and S. Matsumoto. (2010). Functional role of STIM1 and Orai1 in silkmoth (Bombyx mori) sex pheromone production. Commun Integr Biol 3: 240-242.
Ji, W., P. Xu, Z. Li, J. Lu, L. Liu, Y. Zhan, Y. Chen, B. Hille, T. Xu, and L. Chen. (2008). Functional stoichiometry of the unitary calcium-release-activated calcium channel. Proc. Natl. Acad. Sci. USA 105: 13668-13673.
Kim, J.H., E.Y. Park, K.H. Hwang, K.S. Park, S.J. Choi, and S.K. Cha. (2021). Soluble αKlotho downregulates Orai1-mediated store-operated Ca entry via PI3K-dependent signaling. Pflugers Arch. [Epub: Ahead of Print]
Krishnan, V., S. Ali, A.L. Gonzales, P. Thakore, C.S. Griffin, E. Yamasaki, M.G. Alvarado, M.T. Johnson, M. Trebak, and S. Earley. (2022). STIM1-dependent peripheral coupling governs the contractility of vascular smooth muscle cells. Elife 11:.
Lee, K.P., J.P. Yuan, W. Zeng, I. So, P.F. Worley, and S. Muallem. (2009). Molecular determinants of fast Ca2+-dependent inactivation and gating of the Orai channels. Proc. Natl. Acad. Sci. USA 106: 14687-14692.
Li, X., Q. Zeng, S. Wang, M. Li, X. Chen, Y. Huang, B. Chen, M. Zhou, Y. Lai, C. Guo, S. Zhao, H. Zhang, and N. Yang. (2021). CRAC Channel Controls the Differentiation of Pathogenic B Cells in Lupus Nephritis. Front Immunol 12: 779560.
Liardo, E., A.T. Pham, A.F. Ghilardi, T. Zhelay, K. Szteyn, N.L. Gandi, A. Ekkati, S. Koerner, J.A. Kozak, and L. Sun. (2024). Discovery of selective Orai channel blockers bearing an indazole or a pyrazole scaffold. Eur J Med Chem 278: 116805.
Lis, A., C. Peinelt, A. Beck, S. Parvez, M. Monteilh-Zoller, A. Fleig, and R. Penner. (2007). CRACM1, CRACM2, and CRACM3 are store-operated Ca2+ channels with distinct functional properties. Curr. Biol. 17: 794-800.
Lis, A., S. Zierler, C. Peinelt, A. Fleig, and R. Penner. (2010). A single lysine in the N-terminal region of store-operated channels is critical for STIM1-mediated gating. J Gen Physiol 136: 673-686.
Liu, X., G. Wu, Y. Yu, X. Chen, R. Ji, J. Lu, X. Li, X. Zhang, X. Yang, and Y. Shen. (2019). Molecular understanding of calcium permeation through the open Orai channel. PLoS Biol 17: e3000096.
Liu, X., H. Wang, Y. Jiang, Q. Zheng, M. Petrus, M. Zhang, S. Zheng, C. Schmedt, X. Dong, and B. Xiao. (2019). STIM1 thermosensitivity defines the optimal preference temperature for warm sensation in mice. Cell Res. [Epub: Ahead of Print]
Liu, X., T. Zheng, Y. Jiang, L. Wang, Y. Zhang, Q. Liang, and Y. Chen. (2023). Molecular Mechanism Analysis of STIM1 Thermal Sensation. Cells 12:.
Lopez, J.J., I. Jardín, V. Jiménez-Velarde, S. Alvarado, A. Macías-Díaz, J. Nieto-Felipe, F.J. Martín-Romero, T. Smani, and J.A. Rosado. (2025). A subset of Orai1α and Orai1β subunits heteromerizes to form CRAC channels. Cell Commun Signal 23: 260.
Ma, G., M. Wei, L. He, C. Liu, B. Wu, S.L. Zhang, J. Jing, X. Liang, A. Senes, P. Tan, S. Li, A. Sun, Y. Bi, L. Zhong, H. Si, Y. Shen, M. Li, M.S. Lee, W. Zhou, J. Wang, Y. Wang, and Y. Zhou. (2015). Inside-out Ca2+ signalling prompted by STIM1 conformational switch. Nat Commun 6: 7826.
Ma, G., S. Zheng, Y. Ke, L. Zhou, L. He, Y. Huang, Y. Wang, and Y. Zhou. (2017). Molecular Determinants for STIM1 Activation During Store- Operated Ca2+ Entry. Curr Mol Med 17: 60-69.
Maltan, L., A.M. Andova, and I. Derler. (2022). The Role of Lipids in CRAC Channel Function. Biomolecules 12:.
Maltan, L., S. Weiß, H. Najjar, M. Leopold, S. Lindinger, C. Höglinger, L. Höbarth, M. Sallinger, H. Grabmayr, S. Berlansky, D. Krivic, V. Hopl, A. Blaimschein, M. Fahrner, I. Frischauf, A. Tiffner, and I. Derler. (2023). Photocrosslinking-induced CRAC channel-like Orai1 activation independent of STIM1. Nat Commun 14: 1286.
Maruyama, Y., T. Ogura, K. Mio, K. Kato, T. Kaneko, S. Kiyonaka, Y. Mori, and C. Sato. (2009). Tetrameric Orai1 Is a Teardrop-shaped Molecule with a Long, Tapered Cytoplasmic Domain. J. Biol. Chem. 284: 13676-13685.
Matias, M.G., K.M. Gomolplitinant, D.G. Tamang, and M.H. Saier, Jr. (2010). Animal Ca2+ release-activated Ca2+ (CRAC) channels appear to be homologous to and derived from the ubiquitous cation diffusion facilitators. BMC Res Notes 3: 158-159.
McNally, B.A., M. Yamashita, A. Engh, and M. Prakriya. (2009). Structural determinants of ion permeation in CRAC channels. Proc. Natl. Acad. Sci. USA 106: 22516-22521.
Mercer, J.C., W.I. Dehaven, J.T. Smyth, B. Wedel, R.R. Boyles, G.S. Bird, and J.W. Putney, Jr. (2006). Large store-operated calcium selective currents due to co-expression of Orai1 or Orai2 with the intracellular calcium sensor, Stim1. J. Biol. Chem. 281: 24979-24990.
Mignen O., Thompson JL. and Shuttleworth TJ. (2009). The molecular architecture of the arachidonate-regulated Ca2+-selective ARC channel is a pentameric assembly of Orai1 and Orai3 subunits. J Physiol. 587(Pt 17):4181-97.
Mignen, O., J.L. Thompson, and T.J. Shuttleworth. (2008a). Orai1 subunit stoichiometry of the mammalian CRAC channel pore. J. Physiol. 586: 419-425.
Mignen, O., J.L. Thompson, and T.J. Shuttleworth. (2008b). Both Orai1 and Orai3 are essential components of the arachidonate-regulated Ca2+-selective (ARC) channels. J. Physiol. 586: 185-195.
Motiani, R.K., I.F. Abdullaev, and M. Trebak. (2010). A novel native store-operated calcium channel encoded by Orai3: selective requirement of Orai3 versus Orai1 in estrogen receptor-positive versus estrogen receptor-negative breast cancer cells. J. Biol. Chem. 285: 19173-19183.
Narayanasamy, S., H.L. Ong, and I.S. Ambudkar. (2024). A Deep Dive into the N-Terminus of STIM Proteins: Structure-Function Analysis and Evolutionary Significance of the Functional Domains. Biomolecules 14:.
Nguyen, N.T., W. Han, W.M. Cao, Y. Wang, S. Wen, Y. Huang, M. Li, L. Du, and Y. Zhou. (2018). Store-Operated Calcium Entry Mediated by ORAI and STIM. Compr Physiol 8: 981-1002.
Noble, M., Q.T. Lin, C. Sirko, J.A. Houpt, M.J. Novello, and P.B. Stathopulos. (2020). Structural Mechanisms of Store-Operated and Mitochondrial Calcium Regulation: Initiation Points for Drug Discovery. Int J Mol Sci 21:.
Novello, M.J., J. Zhu, Q. Feng, M. Ikura, and P.B. Stathopulos. (2018). Structural elements of stromal interaction molecule function. Cell Calcium 73: 88-94. [Epub: Ahead of Print]
Pacheco, J., A. Sampieri, and L. Vaca. (2023). STIM1: The lord of the rings? Cell Calcium 112: 102742.
Palty, R., A. Raveh, I. Kaminsky, R. Meller, and E. Reuveny. (2012). SARAF Inactivates the Store Operated Calcium Entry Machinery to Prevent Excess Calcium Refilling. Cell 149: 425-438.
Park, C.Y., P.J. Hoover, F.M. Mullins, P. Bachhawat, E.D. Covington, S. Raunser, T. Walz, K.C. Garcia, R.E. Dolmetsch, and R.S. Lewis. (2009). STIM1 clusters and activates CRAC channels via direct binding of a cytosolic domain to Orai1. Cell 136: 876-890.
Pascual-Caro, C., M. Berrocal, A.M. Lopez-Guerrero, A. Alvarez-Barrientos, E. Pozo-Guisado, C. Gutierrez-Merino, A.M. Mata, and F.J. Martin-Romero. (2018). STIM1 deficiency is linked to Alzheimer''s disease and triggers cell death in SH-SY5Y cells by upregulation of L-type voltage-operated Ca entry. J Mol Med (Berl) 96: 1061-1079.
Peinelt, C., A. Lis, A. Beck, A. Fleig, and R. Penner. (2008). 2-Aminoethoxydiphenyl borate directly facilitates and indirectly inhibits STIM1-dependent gating of CRAC channels. J. Physiol. 586: 3061-3073.
Peinelt, C., M. Vig, D.L. Koomoa, A. Beck, M.J. Nadler, M. Koblan-Huberson, A. Lis, A. Fleig, R. Penner, and J.P. Kinet. (2006). Amplification of CRAC current by STIM1 and CRACM1 (Orai1). Nat. Cell. Biol. 8: 771-773.
Penna, A., A. Demuro, A.V. Yeromin, S.L. Zhang, O. Safrina, I. Parker, and M.D. Cahalan. (2008). The CRAC channel consists of a tetramer formed by Stim-induced dimerization of Orai dimers. Nature 456: 116-120.
Prakriya, M., S. Feske, Y. Gwack, S. Srikanth, A. Rao, and P.G. Hogan. (2006). Orai1 is an essential pore subunit of the CRAC channel. Nature 443: 230-233.
Quintana A., Rajanikanth V., Farber-Katz S., Gudlur A., Zhang C., Jing J., Zhou Y., Rao A. and Hogan PG. (2015). TMEM110 regulates the maintenance and remodeling of mammalian ER-plasma membrane junctions competent for STIM-ORAI signaling. Proc Natl Acad Sci U S A. 112(51):E7083-92.
Sallinger, M., C. Humer, H.L. Ong, S. Narayanasamy, Q.T. Lin, M. Fahrner, H. Grabmayr, S. Berlansky, S. Choi, T. Schmidt, L. Maltan, L. Atzgerstorfer, M. Niederwieser, I. Frischauf, C. Romanin, P.B. Stathopulos, I. Ambudkar, R. Leitner, D. Bonhenry, and R. Schindl. (2024). Essential role of N-terminal SAM regions in STIM1 multimerization and function. Proc. Natl. Acad. Sci. USA 121: e2318874121.
Sallinger, M., H. Grabmayr, C. Humer, D. Bonhenry, C. Romanin, R. Schindl, and I. Derler. (2024). Activation mechanisms and structural dynamics of STIM proteins. J. Physiol. 602: 1475-1507.
Schindl, R., J. Bergsmann, I. Frischauf, I. Derler, M. Fahrner, M. Muik, R. Fritsch, K. Groschner, and C. Romanin. (2008). 2-aminoethoxydiphenyl borate alters selectivity of Orai3 channels by increasing their pore size. J. Biol. Chem. 283: 20261-20267.
Soboloff, J., M.A. Spassova, X.D. Tang, T. Hewavitharana, W. Xu, and D.L. Gill. (2006). Orai1 and STIM reconstitute store-operated calcium channel function. J. Biol. Chem. 281: 20661-20665.
Son, G.Y., N.H. Tu, M.D. Santi, S. Loya Lopez, G.H. Souza Bomfim, M. Vinu, F. Zhou, A. Chaloemtoem, R. Alhariri, Y. Idaghdour, R. Khanna, Y. Ye, and R.S. Lacruz. (2023). The Ca channel ORAI1 is a regulator of oral cancer growth and nociceptive pain. Sci Signal 16: eadf9535.
Spassova, M.A., J. Soboloff, L.P. He, W. Xu, M.A. Dziadek, and D.L. Gill. (2006). STIM1 has a plasma membrane role in the activation of store-operated Ca2+ channels. Proc. Natl. Acad. Sci. USA 103: 4040-4045.
Srikanth, S., H.J. Jung, B. Ribalet, and Y. Gwack. (2010). The intracellular loop of Orai1 plays a central role in fast inactivation of Ca2+ release-activated Ca2+ channels. J. Biol. Chem. 285: 5066-5075.
Susperreguy, S., M. Yamashita, C.I. Choi, Y. Liao, L.H. Burch, T.L. Blankenship, E. Hayes, T. Sliwa, Y. Zhang, D. Grenet, M. Walker, N.W. Plummer, J. Abramowitz, J.P. Kinet, K. Formoso, B.E. Johnson, A. Fleig, L. Hazlehurst, R. Penner, M. Freichel, V. Flockerzi, M. Prakriya, and L. Birnbaumer. (2024). Genetic evidence against involvement of TRPC proteins in SOCE, ROCE, and CRAC channel function. Proc. Natl. Acad. Sci. USA 121: e2411389121.
Tiffner, A., L. Maltan, M. Fahrner, M. Sallinger, S. Weiß, H. Grabmayr, C. Höglinger, and I. Derler. (2021). Transmembrane Domain 3 (TM3) Governs Orai1 and Orai3 Pore Opening in an Isoform-Specific Manner. Front Cell Dev Biol 9: 635705.
Tiffner, A., L. Maltan, S. Weiß, and I. Derler. (2021). The Orai Pore Opening Mechanism. Int J Mol Sci 22:.
Tiffner, A., R. Schober, C. Hoeglinger, D. Bonhenry, S. Pandey, V. Lunz, M. Sallinger, I. Frischauf, M. Fahrner, S. Lindinger, L. Maltan, S. Berlansky, M. Stadlbauer, R. Schindl, R. Ettrich, C. Romanin, and I. Derler. (2020). CRAC channel opening is determined by a series of Orai1 gating checkpoints in the transmembrane and cytosolic regions. J. Biol. Chem. [Epub: Ahead of Print]
Vig, M., A. Beck, J.M. Billingsley, A. Lis, S. Parvez, C. Peinelt, D.L. Koomoa, J. Soboloff, D.L. Gill, A. Fleig, J.P. Kinet, and R. Penner. (2006). CRACM1 multimers form the ion-selective pore of the CRAC channel. Curr. Biol. 16: 2073-2079.
Vig, M., C. Peinelt, A. Beck, D.L. Koomoa, D. Rabah, M. Koblan-Huberson, S. Kraft, H. Turner, A. Fleig, R Penner, and J.P. Kinet. (2006). CRACM1 is a plasma membrane protein essential for store-operated Ca2+ entry. Science 312: 1220-1223.
Waldherr, L., A. Tiffner, D. Mishra, M. Sallinger, R. Schober, I. Frischauf, T. Schmidt, V. Handl, P. Sagmeister, M. Köckinger, I. Derler, M. Üçal, D. Bonhenry, S. Patz, and R. Schindl. (2020). Blockage of Store-Operated Ca Influx by Synta66 is Mediated by Direct Inhibition of the Ca Selective Orai1 Pore. Cancers (Basel) 12:.
Wu, H., P. Carvalho, and G.K. Voeltz. (2018). Here, there, and everywhere: The importance of ER membrane contact sites. Science 361:.
Yamashita, M., L. Navarro-Borelly, B.A. McNally, and M. Prakriya. (2007). Orai1 mutations alter ion permation and Ca2+-dependent fast inactivation of CRAC channels: evidence for coupling of permeation and gating. J. Gen. Physiol. 130(5):525-540.
Yarkoni, Y. and J.C. Cambier. (2011). Differential STIM1 expression in T and B cell subsets suggests a role in determining antigen receptor signal amplitude. Mol Immunol 48: 1851-1858.
Yeromin, A.V., S.L. Zhang, W. Jiang, Y. Yu, O. Safrina, and M.D. Cahalan. (2006). Molecular identification of the CRAC channel by altered ion selectivity in a mutant of Orai. Nature 443: 226-229.
Yeung, P.S., M. Yamashita, C.E. Ing, R. Pomès, D.M. Freymann, and M. Prakriya. (2018). Mapping the functional anatomy of Orai1 transmembrane domains for CRAC channel gating. Proc. Natl. Acad. Sci. USA. [Epub: Ahead of Print]
Yu, F., N. Agrebi, R. Mackeh, K. Abouhazima, K. KhudaBakhsh, M. Adeli, B. Lo, A. Hassan, and K. Machaca. (2021). Novel ORAI1 Mutation Disrupts Channel Trafficking Resulting in Combined Immunodeficiency. J Clin Immunol. [Epub: Ahead of Print]
Zhang, S.L., A.V. Yeromin, J. Hu, A. Amcheslavsky, H. Zheng, and M.D. Cahalan. (2011). Mutations in Orai1 transmembrane segment 1 cause STIM1-independent activation of Orai1 channels at glycine 98 and channel closure at arginine 91. Proc. Natl. Acad. Sci. USA 108: 17838-17843.
Zhang, S.L., J.A. Kozak, W. Jiang, A.V. Yeromin, J. Chen, Y. Yu, A. Penna, W. Shen, V. Chi, and M.D. Cahalan. (2008). Store-dependent and -independent modes regulating Ca2+ release-activated Ca2+ channel activity of human Orai1 and Orai3. J. Biol. Chem. 283: 17662-17671.
Zhou, Y., R.M. Nwokonko, X. Cai, N.A. Loktionova, R. Abdulqadir, P. Xin, B.A. Niemeyer, Y. Wang, M. Trebak, and D.L. Gill. (2018). Cross-linking of Orai1 channels by STIM proteins. Proc. Natl. Acad. Sci. USA. [Epub: Ahead of Print]
Zhou, Y., S. Ramachandran, M. Oh-Hora, A. Rao, and P.G. Hogan. (2010). Pore architecture of the ORAI1 store-operated calcium channel. Proc. Natl. Acad. Sci. USA 107: 4896-4901.